mitochondrial ribosome assembly (GO:0061668)
Organism: Schizosaccharomyces pombe, Schizosaccharomyces pombe 972h-
Type: Gene Ontology causal activity model

Activities:
1. exoribonuclease II activity, enabled by rpm1 [GO_REF:0000024]
   primary_transcript => SPMIT.04.1 + SPMIT.05.1 + SPMIT.07.1 + SPMIT.09.1 + SPMIT.10.1 + SPMIT.11.1 + SPMIT.01.1 + SPMITNCRNA.01 + SPRRNA.01
   occurs in: mitochondrial matrix [GO_REF:0000024]
   part of: mitochondrial RNA 3'-end processing [PMID 18304578]
   provides input for step 2 (mrm1 rRNA (guanine-N1-)-methyltransferase activity) [GO_REF:0000024]; step 4 (mrm2 rRNA (uridine-2'-O-ribose)-methyltransferase activity) [GO_REF:0000024]; step 3 (mrm202 rRNA (uridine-2'-O-ribose)-methyltransferase activity) [GO_REF:0000024]
2. rRNA (guanine-N1-)-methyltransferase activity, enabled by mrm1 [GO_REF:0000024]
   input: SPRRNA.01
   occurs in: mitochondrial matrix [PMID 24036117]
   part of: mitochondrial ribosome assembly [PMID 34339868]
   is causally upstream of, positive effect (+) step 4 (mrm2 rRNA (uridine-2'-O-ribose)-methyltransferase activity) [GO_REF:0000024]; step 3 (mrm202 rRNA (uridine-2'-O-ribose)-methyltransferase activity) [GO_REF:0000024]
   is constitutively upstream of step 6 (mtg1 GTPase activity) [GO_REF:0000024]
3. rRNA (uridine-2'-O-ribose)-methyltransferase activity, enabled by mrm202 [GO_REF:0000024, GO_REF:0000033]
   input: SPRRNA.01
   occurs in: mitochondrion [GO_REF:0000033]
   part of: mitochondrial RNA metabolic process [GO_REF:0000036]
   is constitutively upstream of step 6 (mtg1 GTPase activity) [GO_REF:0000024, GO_REF:0000033]
4. rRNA (uridine-2'-O-ribose)-methyltransferase activity, enabled by mrm2 [GO_REF:0000033]
   input: SPRRNA.01
   occurs in: mitochondrion [GO_REF:0000033, PMID 16823372]
   part of: mitochondrial large ribosomal subunit assembly [GO_REF:0000024]
   is constitutively upstream of step 6 (mtg1 GTPase activity) [GO_REF:0000033]
5. activity of rrg9 [GO_REF:0000015]
   occurs in: mitochondrial matrix [GO_REF:0000111]
   part of: mitochondrial large ribosomal subunit assembly [GO_REF:0000051]
   is constitutively upstream of step 6 (mtg1 GTPase activity) [GO_REF:0000015]
6. GTPase activity, enabled by mtg1 [GO_REF:0000033]
   occurs in: mitochondrial matrix [GO_REF:0000111]
   part of: mitochondrial large ribosomal subunit assembly [GO_REF:0000111]
   is constitutively upstream of step 7 (mtg2 GTPase activity) [GO_REF:0000033]
7. GTPase activity, enabled by mtg2 [GO_REF:0000033]
   occurs in: mitochondrial matrix [GO_REF:0000111]
   part of: mitochondrial large ribosomal subunit assembly [GO_REF:0000024]
   is constitutively upstream of step 8 (mitochondrial large ribosomal subunit protein-macromolecule adaptor activity) [GO_REF:0000033]
8. protein-macromolecule adaptor activity, enabled by mitochondrial large ribosomal subunit [GO_REF:0000015]
   occurs in: mitochondrial matrix [GO_REF:0000051]
   part of: mitochondrial translation [GO_REF:0000111]
Other statements:
- SPMIT.02.1
- SPMIT.03.1
- SPMIT.06.1
- mRNA
- primary_transcript
- ribonucleic acid
- tRNA

Gene products: SPMIT.01.1, SPMIT.02.1, SPMIT.03.1, SPMIT.04.1, SPMIT.05.1, SPMIT.06.1, SPMIT.07.1, SPMIT.09.1, SPMIT.10.1, SPMIT.11.1, SPMITNCRNA.01, SPRRNA.01, mrm1, mrm2, mrm202, mtg1, mtg2, rpm1, rrg9